Regulator: baicalein
Type: chemical
Organism: Homo sapiens
Identifier: CHEBI:2979

Targets:
- baicalein (chemical) down-regulates CYP2C9 by chemical inhibition. Other
- baicalein (chemical) down-regulates the activity of UGT1A1 by chemical inhibition. PMID 21030469